LY86057
Type: synthetic organic

Targets:
1. 5-HT2A receptor [Htr2a] (antagonist; pKi 7.8; rat; PMID 8114677)
2. 5-HT2A receptor [HTR2A] (antagonist; pKi 9.2; human; PMID 8114677)
3. 5-HT2B receptor [Htr2b] (antagonist; pKi 7.9; rat; PMID 8450835)